Chlorpyrifos
Laodelphax striatellus, Comparative Toxicogenomics Database, MeSH D004390

Interactions in context:
- ACHE protein mutant form results in decreased susceptibility to Chlorpyrifos (PMID 30615131)
- GSTD1 mRNA results in decreased susceptibility to Chlorpyrifos (PMID 30615131)
- GSTS2 mRNA results in decreased susceptibility to Chlorpyrifos (PMID 30615131)
- GSTT1 mRNA results in decreased susceptibility to Chlorpyrifos (PMID 30615131)

Effects on cell and tissue processes:
- Chlorpyrifos results in decreased response to insecticide, in Tissues (PMID 28991400)
- [Chlorpyrifos results in decreased response to insecticide] which results in decreased susceptibility to Chlorpyrifos, in Tissues (PMID 28991400)
